15-ADON (cpd32348) in ModelSEED biochemistry

formula C17H22O7, charge 0, mass 338.357; SMILES CC(=O)OC[C@]12[C@H](O)C(=O)C(C)=C[C@H]1O[C@@H]1[C@H](O)C[C@@]2(C)C12CO2; InChIKey IDGRYIRJIFKTAN-KLOHDQKESA-N

Synonyms: 15-acetyldeoxynivalenol

MetaCyc CPD-18420

Formed in:
- H2O + 3,15-acetyl-deoxynivalenol <=> Acetate + H+ + 15-ADON (rxn41122)
- DON => 15-ADON (rxn44761)
Consumed in:
- H2O + 15-ADON <=> Acetate + H+ + DON (rxn57034)